Pathway figure: Muscle-Bone Crosstalk in Chronic Obstructive Pulmonary Disease
Paper: Muscle-Bone Crosstalk in Chronic Obstructive Pulmonary Disease. Lijiao Zhang, et al. Front Endocrinol (Lausanne). 2021;12:724911. PMC8505811, F2
Candidate Homo sapiens genes, from OCR of the figure and alias matching: SMAD3, COPD, CS, TRAF6
Candidate Mus musculus genes, from OCR of the figure and alias matching: Smad3, Cs, mn, Traf6

Caption: Schematic diagram of muscle-bone crosstalk in COPD. In COPD, the serum levels of irisin are decreased, while myostatin and RANKL are up-regulated in both circulation and skeletal muscles. The raised expression of RANKL induced by chronic cigarette smoke exposure contributes to muscle atrophy/skeletal muscle dysfunction through the RANKL/RANK pathway. The figure also shows the specific signaling pathway of irisin and RANKL. TGF-β binds to TGF-βR1/TGF-βR2 complex, and Smad3 is phosphorylated and translocated into the nucleus to bind the promoters of PGC-1α and FNDC5 to suppress their transcription, and suppression of FNDC5 transcription and protein leads to decrease in circulating irisin in vitro. RANKL activates the homologous receptor RANK on the surface of osteoclasts and osteoclast precursors, and activated RANK causes the recruitment of the adapter protein TRAF6, leading to NF-κB activation and translation of NF-κB to the nucleus. NF-κB increases the expression of c-Fos, and c-Fos interacts with NFATc1 to trigger the transcription of osteoclastogenic genes.
